Protein ubiquitination in Mus musculus (Mouse) (part 2 of 12)

Class: Protein modification

Member: E3 ubiquitin-protein ligase CBL, gene Cbl, UniProt P22682, EC 2.3.2.27
  S-ubiquitinyl-[E2 ubiquitin-conjugating enzyme]-L-cysteine + [acceptor protein]-L-lysine = [E2 ubiquitin-conjugating enzyme]-L-cysteine + N(6)-ubiquitinyl-[acceptor protein]-L-lysine. PMID:12649282, PMID:20100865
  Location: Cytoplasm. Cell membrane. Cell projection, cilium. Golgi apparatus
  Function: E3 ubiquitin-protein ligase that acts as a negative regulator of many signaling pathways by mediating ubiquitination of cell surface receptors (PubMed:10393178, PubMed:12649282, PubMed:19265199, PubMed:20100865, PubMed:9653117). Accepts ubiquitin from specific E2 ubiquitin-conjugating enzymes, and then transfers it to substrates promoting their degradation by the proteasome (PubMed:12649282, PubMed:20100865). Recognizes activated receptor tyrosine kinases, including KIT, FLT1, FGFR1, FGFR2, PDGFRA, PDGFRB, CSF1R, EPHA8 and KDR and mediates their ubiquitination to terminate signaling (PubMed:19265199). Recognizes membrane-bound HCK, SRC and other kinases of the SRC family and mediates their ubiquitination and degradation (By similarity). Ubiquitinates EGFR and SPRY2 (By similarity). Involved in LAG3-mediated inhibition of TCR signaling: following ligand-binding to LAG3, catalyzes 'Lys-63'-linked ubiquitination of LAG3, unleashing the LAG3 C-terminus from the membrane, and initiating a signaling that prevents TCR activation (By similarity). Ubiquitinates NECTIN1 following association between NECTIN1 and herpes simplex virus 1/HHV-1 envelope glycoprotein D, leading to NECTIN1 removal from cell surface (By similarity). Participates in signal transduction in hematopoietic cells (By similarity). Plays an important role in the regulation of osteoblast differentiation and apoptosis (By similarity). Essential for osteoclastic bone resorption (By similarity). The 'Tyr-731' phosphorylated form induces the activation and recruitment of phosphatidylinositol 3-kinase to the cell membrane in a signaling pathway that is critical for osteoclast function (By similarity). In association with CBLB, required for proper feedback inhibition of ciliary platelet-derived growth factor receptor-alpha (PDGFRA) signaling pathway via ubiquitination and internalization of PDGFRA (PubMed:29237719).
  Evidence for the pathway: experimental (PMID:12649282, PMID:20100865)
Member: E3 ubiquitin-protein ligase CBL-B, gene Cblb, UniProt Q3TTA7, EC 2.3.2.27
  S-ubiquitinyl-[E2 ubiquitin-conjugating enzyme]-L-cysteine + [acceptor protein]-L-lysine = [E2 ubiquitin-conjugating enzyme]-L-cysteine + N(6)-ubiquitinyl-[acceptor protein]-L-lysine.
  Location: Cytoplasm
  Function: E3 ubiquitin-protein ligase which accepts ubiquitin from specific E2 ubiquitin-conjugating enzymes, and transfers it to substrates, generally promoting their degradation by the proteasome (PubMed:10646608, PubMed:10646609, PubMed:11070165). Negatively regulates TCR (T-cell receptor), BCR (B-cell receptor) and FCER1 (high affinity immunoglobulin epsilon receptor) signal transduction pathways (PubMed:10646608, PubMed:10646609, PubMed:11070165). In naive T-cells, inhibits VAV1 activation upon TCR engagement and imposes a requirement for CD28 costimulation for proliferation and IL-2 production (PubMed:10646608, PubMed:10646609, PubMed:11070165). Also acts by promoting PIK3R1/p85 ubiquitination, which impairs its recruitment to the TCR and subsequent activation (PubMed:11526404). In activated T-cells, inhibits PLCG1 activation and calcium mobilization upon restimulation and promotes anergy (PubMed:15308098). Involved in LAG3-mediated inhibition of TCR signaling: following ligand-binding to LAG3, catalyzes 'Lys-63'-linked ubiquitination of LAG3, unleashing the LAG3 C-terminus from the membrane, and initiating a signaling that prevents TCR activation (By similarity). In B-cells, acts by ubiquitinating SYK and promoting its proteasomal degradation (PubMed:12771181). Slightly promotes SRC ubiquitination (By similarity). May be involved in EGFR ubiquitination and internalization (By similarity). May be functionally coupled with the E2 ubiquitin-protein ligase UB2D3 (By similarity). In association with CBL, required for proper feedback inhibition of ciliary platelet-derived growth factor receptor-alpha (PDGFRA) signaling pathway via ubiquitination and internalization of PDGFRA (PubMed:29237719).
Member: E3 ubiquitin-protein ligase Hakai, gene Cbll1, UniProt Q9JIY2, EC 2.3.2.27
  S-ubiquitinyl-[E2 ubiquitin-conjugating enzyme]-L-cysteine + [acceptor protein]-L-lysine = [E2 ubiquitin-conjugating enzyme]-L-cysteine + N(6)-ubiquitinyl-[acceptor protein]-L-lysine. PMID:11836526
  Location: Nucleus speckle. Nucleus, nucleoplasm. Cytoplasm
  Function: E3 ubiquitin-protein ligase that mediates ubiquitination of several tyrosine-phosphorylated Src substrates, including CDH1, CTTN and DOK1 (PubMed:11836526, PubMed:22252131). Targets CDH1 for endocytosis and degradation (PubMed:11836526). Associated component of the WMM complex, a complex that mediates N6-methyladenosine (m6A) methylation of RNAs, a modification that plays a role in the efficiency of mRNA splicing and RNA processing (PubMed:29535189, PubMed:29547716). Its function in the WMM complex is unknown (PubMed:29535189, PubMed:29547716).
  Evidence for the pathway: experimental (PMID:11836526)
Member: E3 ubiquitin-protein ligase CCNB1IP1, gene Ccnb1ip1, UniProt D3Z3K2, EC 2.3.2.27
  S-ubiquitinyl-[E2 ubiquitin-conjugating enzyme]-L-cysteine + [acceptor protein]-L-lysine = [E2 ubiquitin-conjugating enzyme]-L-cysteine + N(6)-ubiquitinyl-[acceptor protein]-L-lysine.
  Location: Nucleus. Chromosome
Member: Cell division cycle protein 16 homolog, gene Cdc16, UniProt Q8R349
  Function: Component of the anaphase promoting complex/cyclosome (APC/C), a cell cycle-regulated E3 ubiquitin ligase that controls progression through the cell cycle (By similarity). APC/C acts by mediating ubiquitination and subsequent degradation of target proteins: it mainly mediates the formation of 'Lys-11'-linked polyubiquitin chains and, to a lower extent, the formation of 'Lys-48'- and 'Lys-63'-linked polyubiquitin chains (By similarity). APC/C complex catalyzes assembly of branched 'Lys-11'-/'Lys-48'-linked branched ubiquitin chains on target proteins (By similarity). APC/C is activated by CDC20 in the metaphase/anaphase transition of cell cycle, targeting the degradation of cyclin B and securin (By similarity). APC/C is regulated by the mitotic checkpoint complex (MCC), which inhibits APC/C and delays chromosome segregation (By similarity).
  Evidence for the pathway: by similarity
Member: Cell division cycle protein 20 homolog, gene Cdc20, UniProt Q9JJ66
  Location: Cytoplasm, cytoskeleton, microtubule organizing center, centrosome. Chromosome, centromere, kinetochore. Cytoplasm, cytoskeleton, spindle pole
  Function: Substrate-specific adapter and activator of the anaphase promoting complex/cyclosome (APC/C) complex that confers substrate specificity by binding to substrates and targeting them to the APC/C complex for ubiquitination and degradation (By similarity). Essential for activating APC/C in the metaphase/anaphase transition of the cell cycle, targeting the degradation of cyclin B and securin (PubMed:32666501). Recognizes and binds the destruction box (D box), KEB box and ABBA motifs on protein substrates (By similarity). The CDC20-APC/C complex positively regulates the formation of synaptic vesicle clustering at active zone to the presynaptic membrane in postmitotic neurons (PubMed:19900895). CDC20-APC/C-induced degradation of NEUROD2 induces presynaptic differentiation (PubMed:19900895). The CDC20-APC/C complex promotes proper dilation formation and radial migration by degrading CCDC41 (PubMed:34298015). Component of the mitotic checkpoint complex (MCC), which inhibits APC/C and delays chromosome segregation until all chromosomes are properly attached to the mitotic spindle (PubMed:34298015). The MCC, which consists of CDC20, MAD2L1/MAD2, BUB1B/BUBR1 and BUB3, is a key player of the spindle assembly checkpoint (By similarity). The MCC-bound APC/C complex is inactive and this delays the metaphase/anaphase transition (By similarity). When the spindle assembly checkpoint is silenced, the MCC-APC/C complex recruits the E2 enzyme UBCH10 and triggers the auto-ubiquitination of CDC20 in the MCC, thereby reactivating APC/C for transition into anaphase (By similarity).
Member: Cell division cycle protein 23 homolog, gene Cdc23, UniProt Q8BGZ4
  Function: Component of the anaphase promoting complex/cyclosome (APC/C), a cell cycle-regulated E3 ubiquitin ligase that controls progression through the cell cycle (By similarity). APC/C acts by mediating ubiquitination and subsequent degradation of target proteins: it mainly mediates the formation of 'Lys-11'-linked polyubiquitin chains and, to a lower extent, the formation of 'Lys-48'- and 'Lys-63'-linked polyubiquitin chains (By similarity). APC/C catalyzes assembly of branched 'Lys-11'-/'Lys-48'-linked branched ubiquitin chains on target proteins (By similarity). APC/C is activated by CDC20 in the metaphase/anaphase transition of cell cycle, targeting the degradation of cyclin B and securin (By similarity). APC/C is regulated by the mitotic checkpoint complex (MCC), which inhibits APC/C and delays chromosome segregation (By similarity).
  Evidence for the pathway: by similarity
Member: Anaphase-promoting complex subunit CDC26, gene Cdc26, UniProt Q99JP4
  Location: Nucleus
  Function: Component of the anaphase promoting complex/cyclosome (APC/C), a cell cycle-regulated E3 ubiquitin ligase that controls progression through the cell cycle (By similarity). Together with the RING-H2 protein ANAPC11, forms the catalytic component of the E3 ubiquitin ligase complex (By similarity). APC/C acts by mediating ubiquitination and subsequent degradation of target proteins: it mainly mediates the formation of 'Lys-11'-linked polyubiquitin chains and, to a lower extent, the formation of 'Lys-48'- and 'Lys-63'-linked polyubiquitin chains (By similarity). APC/C catalyzes assembly of branched 'Lys-11'-/'Lys-48'-linked branched ubiquitin chains on target proteins (By similarity). APC/C is activated by CDC20 in the metaphase/anaphase transition of cell cycle, targeting the degradation of cyclin B and securin (By similarity). APC/C is regulated by the mitotic checkpoint complex (MCC), which inhibits APC/C and delays chromosome segregation (By similarity). May recruit the E2 ubiquitin-conjugating enzymes to the complex (By similarity).
  Evidence for the pathway: by similarity
Member: Cell division cycle protein 27 homolog, gene Cdc27, UniProt A2A6Q5
  Location: Nucleus. Cytoplasm, cytoskeleton, spindle
  Function: Component of the anaphase promoting complex/cyclosome (APC/C), a cell cycle-regulated E3 ubiquitin ligase that controls progression through the cell cycle (By similarity). APC/C acts by mediating ubiquitination and subsequent degradation of target proteins: it mainly mediates the formation of 'Lys-11'-linked polyubiquitin chains and, to a lower extent, the formation of 'Lys-48'- and 'Lys-63'-linked polyubiquitin chains (By similarity). APC/C catalyzes assembly of branched 'Lys-11'-/'Lys-48'-linked branched ubiquitin chains on target proteins (By similarity). APC/C is activated by CDC20 in the metaphase/anaphase transition of cell cycle, targeting the degradation of cyclin B and securin (By similarity). APC/C is regulated by the mitotic checkpoint complex (MCC), which inhibits APC/C and delays chromosome segregation (By similarity).
  Evidence for the pathway: by similarity
Member: Ubiquitin-conjugating enzyme E2 R1, gene Cdc34, UniProt Q8CFI2, EC 2.3.2.23, 2.3.2.24
  S-ubiquitinyl-[E1 ubiquitin-activating enzyme]-L-cysteine + [E2 ubiquitin-conjugating enzyme]-L-cysteine = [E1 ubiquitin-activating enzyme]-L-cysteine + S-ubiquitinyl-[E2 ubiquitin-conjugating enzyme]-L-cysteine.
  S-ubiquitinyl-[E1 ubiquitin-activating enzyme]-L-cysteine + [acceptor protein]-L-lysine = [E1 ubiquitin-activating enzyme]-L-cysteine + N(6)-monoubiquitinyl-[acceptor protein]-L-lysine.
  Regulation: CDC34-catalyzed polyubiquitin chain assembly activity is stimulated by the conjugation of NEDD8 to the CUL1 SCF E3 ligase complex subunit.
  Location: Cytoplasm. Nucleus
  Function: E2 ubiquitin-conjugating enzyme that accepts ubiquitin from an E1 ubiquitin-activating protein, and catalyzes its covalent attachment to other proteins by an E3 ubiquitin-protein ligase complex (By similarity). In vitro catalyzes 'Lys-48'-linked polyubiquitination (By similarity). Cooperates with the E2 UBCH5C and the SCF(FBXW11) E3 ligase complex for the polyubiquitination of NFKBIA leading to its subsequent proteasomal degradation (PubMed:10230406). Performs ubiquitin chain elongation building ubiquitin chains from the UBE2D3-primed NFKBIA-linked ubiquitin. UBE2D3 acts as an initiator E2, priming the phosphorylated NFKBIA target at positions 'Lys-21' and/or 'Lys-22' with a monoubiquitin. Cooperates with the SCF(SKP2) E3 ligase complex to regulate cell proliferation through ubiquitination and degradation of MYBL2 and KIP1 (By similarity). Involved in ubiquitin conjugation and degradation of CREM isoform ICERIIgamma and ATF15 resulting in abrogation of ICERIIgamma- and ATF5-mediated repression of cAMP-induced transcription during both meiotic and mitotic cell cycles. Involved in the regulation of the cell cycle G2/M phase through its targeting of the WEE1 kinase for ubiquitination and degradation (By similarity). Also involved in the degradation of beta-catenin (By similarity).
  Evidence for the pathway: by similarity
Member: Cell division cycle-associated protein 3, gene Cdca3, UniProt Q99M54
  Location: Cytoplasm, cytosol
  Function: F-box-like protein which is required for entry into mitosis. Acts by participating in E3 ligase complexes that mediate the ubiquitination and degradation of WEE1 kinase at G2/M phase (By similarity).
Member: E3 ubiquitin-protein ligase CHFR, gene Chfr, UniProt Q810L3, EC 2.3.2.27
  S-ubiquitinyl-[E2 ubiquitin-conjugating enzyme]-L-cysteine + [acceptor protein]-L-lysine = [E2 ubiquitin-conjugating enzyme]-L-cysteine + N(6)-ubiquitinyl-[acceptor protein]-L-lysine. PMID:15793587
  Location: Nucleus, PML body
  Function: E3 ubiquitin-protein ligase that functions in the antephase checkpoint by actively delaying passage into mitosis in response to microtubule poisons. Acts in early prophase before chromosome condensation, when the centrosome move apart from each other along the periphery of the nucleus. Probably involved in signaling the presence of mitotic stress caused by microtubule poisons by mediating the 'Lys-48'-linked ubiquitination of target proteins, leading to their degradation by the proteasome. Promotes the ubiquitination and subsequent degradation of AURKA and PLK1. Probably acts as a tumor suppressor, possibly by mediating the polyubiquitination of HDAC1, leading to its degradation. May also promote the formation of 'Lys-63'-linked polyubiquitin chains and functions with the specific ubiquitin-conjugating UBC13-MMS2 (UBE2N-UBE2V2) heterodimer. Substrates that are polyubiquitinated at 'Lys-63' are usually not targeted for degradation, but are rather involved in signaling cellular stress (By similarity).
Member: Cytokine-inducible SH2-containing protein, gene Cish, UniProt Q62225
  Function: SOCS family proteins form part of a classical negative feedback system that regulates cytokine signal transduction. CIS is involved in the negative regulation of cytokines that signal through the JAK-STAT5 pathway such as erythropoietin, prolactin and interleukin 3 (IL3) receptor. Inhibits STAT5 trans-activation by suppressing its tyrosine phosphorylation. May be a substrate-recognition component of a SCF-like ECS (Elongin BC-CUL2/5-SOCS-box protein) E3 ubiquitin-protein ligase complex which mediates the ubiquitination and subsequent proteasomal degradation of target proteins (By similarity).
Member: CCR4-NOT transcription complex subunit 4, gene Cnot4, UniProt Q8BT14, EC 2.3.2.27
  S-ubiquitinyl-[E2 ubiquitin-conjugating enzyme]-L-cysteine + [acceptor protein]-L-lysine = [E2 ubiquitin-conjugating enzyme]-L-cysteine + N(6)-ubiquitinyl-[acceptor protein]-L-lysine.
  Location: Cytoplasm. Nucleus
  Function: Has E3 ubiquitin ligase activity, promoting ubiquitination and degradation of target proteins. Involved in activation of the JAK/STAT pathway. Catalyzes ubiquitination of methylated RBM15. Plays a role in quality control of translation of mitochondrial outer membrane-localized mRNA. As part of the PINK1-regulated signaling, upon mitochondria damage, ubiquitinates ABCE1 and thereby recruits autophagy receptors to the mitochondrial outer membrane to initiate mitophagy.
  Evidence for the pathway: by similarity
Member: E3 ubiquitin-protein ligase COP1, gene Cop1, UniProt Q9R1A8, EC 2.3.2.27
  S-ubiquitinyl-[E2 ubiquitin-conjugating enzyme]-L-cysteine + [acceptor protein]-L-lysine = [E2 ubiquitin-conjugating enzyme]-L-cysteine + N(6)-ubiquitinyl-[acceptor protein]-L-lysine.
  Regulation: TRIB1 competes with substrates for RFWD2 binding.
  Location: Nucleus speckle. Cytoplasm
  Function: E3 ubiquitin-protein ligase that mediates ubiquitination and subsequent proteasomal degradation of target proteins. E3 ubiquitin ligases accept ubiquitin from an E2 ubiquitin-conjugating enzyme in the form of a thioester and then directly transfers the ubiquitin to targeted substrates. Involved in JUN ubiquitination and degradation. Directly involved in p53 (TP53) ubiquitination and degradation, thereby abolishing p53-dependent transcription and apoptosis. Ubiquitinates p53 independently of MDM2 or RCHY1. Probably mediates E3 ubiquitin ligase activity by functioning as the essential RING domain subunit of larger E3 complexes. In contrast, it does not constitute the catalytic RING subunit in the DCX DET1-COP1 complex that negatively regulates JUN, the ubiquitin ligase activity being mediated by RBX1. Involved in 14-3-3 protein sigma/SFN ubiquitination and proteasomal degradation, leading to AKT activation and promotion of cell survival. Ubiquitinates MTA1 leading to its proteasomal degradation. Upon binding to TRIB1, ubiquitinates CEBPA, which lacks a canonical COP1-binding motif.
Member: Protein cereblon, gene Crbn, UniProt Q8C7D2
  Location: Cytoplasm. Nucleus. Membrane; Peripheral membrane protein
  Function: Substrate recognition component of a DCX (DDB1-CUL4-X-box) E3 protein ligase complex that mediates the ubiquitination and subsequent proteasomal degradation of target proteins, such as MEIS2, ILF2, GLUL, IKZF1 and CSNK1A1 (By similarity). Normal degradation of key regulatory proteins is required for normal limb outgrowth and expression of the fibroblast growth factor FGF8 (By similarity). Maintains presynaptic glutamate release and consequently, cognitive functions such as memory and learning, by negatively regulating large-conductance calcium-activated potassium (BK) channels in excitatory neurons (PubMed:29530986). Likely to function by regulating the assembly and neuronal surface expression of BK channels via its interaction with KCNT1 (By similarity). May also be involved in regulating anxiety-like behaviors via a BK channel-independent mechanism (PubMed:29530986). Plays a negative role in TLR4 signaling by interacting with TRAF6 and ECSIT, leading to inhibition of ECSIT ubiquitination, an important step of the signaling (By similarity).
  Evidence for the pathway: by similarity
Member: Cullin-1, gene Cul1, UniProt Q9WTX6
  Function: Core component of multiple cullin-RING-based SCF (SKP1-CUL1-F-box protein) E3 ubiquitin-protein ligase complexes, which mediate the ubiquitination of proteins involved in cell cycle progression, signal transduction and transcription. SCF complexes and ARIH1 collaborate in tandem to mediate ubiquitination of target proteins (By similarity). In the SCF complex, serves as a rigid scaffold that organizes the SKP1-F-box protein and RBX1 subunits. May contribute to catalysis through positioning of the substrate and the ubiquitin-conjugating enzyme (By similarity). The E3 ubiquitin-protein ligase activity of the complex is dependent on the neddylation of the cullin subunit and exchange of the substrate recognition component is mediated by TIP120A/CAND1 (By similarity). The E3 ubiquitin-protein ligase activity is regulated by the COP9 signalosome (CSN), which restores the ligase to its inactive state and resets the ligase for substrate recognition by reversing the activating neddylation on the cullin (By similarity). The functional specificity of the SCF complex depends on the F-box protein as substrate recognition component (By similarity). SCF(BTRC) and SCF(FBXW11) direct ubiquitination of CTNNB1 and participate in Wnt signaling. SCF(FBXW11) directs ubiquitination of phosphorylated NFKBIA. SCF(BTRC) directs ubiquitination of NFKBIB, NFKBIE, ATF4, SMAD3, SMAD4, CDC25A, FBXO5 and probably NFKB2. SCF(BTRC) and/or SCF(FBXW11) direct ubiquitination of CEP68 (By similarity). SCF(SKP2) directs ubiquitination of phosphorylated CDKN1B/p27kip and is involved in regulation of G1/S transition. SCF(SKP2) directs ubiquitination of ORC1, CDT1, RBL2, ELF4, CDKN1A, RAG2, FOXO1A, and probably MYC and TAL1. SCF(FBXW7) directs ubiquitination of cyclin E, NOTCH1 released notch intracellular domain (NICD), and probably PSEN1. SCF(FBXW2) directs ubiquitination of GCM1. SCF(FBXO32) directs ubiquitination of MYOD1. SCF(FBXO7) directs ubiquitination of BIRC2 and DLGAP5. SCF(FBXO33) directs ubiquitination of YBX1. SCF(FBXO1) directs ubiquitination of BCL6 and DTL but does not seem to direct ubiquitination of TP53. SCF(BTRC) mediates the ubiquitination of NFKBIA at 'Lys-21' and 'Lys-22'; the degradation frees the associated NFKB1-RELA dimer to translocate into the nucleus and to activate transcription. SCF(CCNF) directs ubiquitination of CCP110. SCF(FBXL3) and SCF(FBXL21) direct ubiquitination of CRY1 and CRY2. SCF(FBXO9) directs ubiquitination of TTI1 and TELO2. SCF(FBXO10) directs ubiquitination of BCL2. Neddylated CUL1-RBX1 ubiquitinates p53/TP53 recruited by Cul7-RING(FBXW8) complex (By similarity). SCF(BTRC) directs 'Lys-48'-linked ubiquitination of UBR2 in the T-cell receptor signaling pathway (By similarity). The SCF(FBXO31) protein ligase complex specifically mediates the ubiquitination of proteins amidated at their C-terminus in response to oxidative stress (By similarity).
  Evidence for the pathway: experimental (PMID:12140560)
Member: Cullin-2, gene Cul2, UniProt Q9D4H8
  Location: Nucleus
  Function: Core component of multiple cullin-RING-based ECS (ElonginB/C-CUL2/5-SOCS-box protein) E3 ubiquitin-protein ligase complexes, which mediate the ubiquitination of target proteins (PubMed:33590678, PubMed:35978186). CUL2 may serve as a rigid scaffold in the complex and may contribute to catalysis through positioning of the substrate and the ubiquitin-conjugating enzyme. The E3 ubiquitin-protein ligase activity of the complex is dependent on the neddylation of the cullin subunit and is inhibited by the association of the deneddylated cullin subunit with TIP120A/CAND1. The functional specificity of the ECS complex depends on the substrate recognition component. ECS(VHL) mediates the ubiquitination of hypoxia-inducible factor (HIF). A number of ECS complexes (containing either KLHDC2, KLHDC3, KLHDC10, APPBP2, FEM1A, FEM1B or FEM1C as substrate-recognition component) are part of the DesCEND (destruction via C-end degrons) pathway, which recognizes a C-degron located at the extreme C terminus of target proteins, leading to their ubiquitination and degradation. ECS complexes and ARIH1 collaborate in tandem to mediate ubiquitination of target proteins. ECS(LRR1) ubiquitinates MCM7 and promotes CMG replisome disassembly by VCP and chromatin extraction during S-phase (PubMed:33590678).
  Evidence for the pathway: experimental (PMID:33590678, PMID:35978186)
Member: Cullin-3, gene Cul3, UniProt Q9JLV5
  Location: Nucleus. Golgi apparatus. Cell projection, cilium, flagellum. Cytoplasm. Cytoplasm, cytoskeleton, spindle. Cytoplasm. Cytoplasm, cytoskeleton, microtubule organizing center, centrosome. Cytoplasm, cytoskeleton, spindle pole
  Function: Core component of multiple cullin-RING-based BCR (BTB-CUL3-RBX1) E3 ubiquitin-protein ligase complexes which mediate the ubiquitination and subsequent proteasomal degradation of target proteins (By similarity). BCR complexes and ARIH1 collaborate in tandem to mediate ubiquitination of target proteins (By similarity). As a scaffold protein may contribute to catalysis through positioning of the substrate and the ubiquitin-conjugating enzyme (By similarity). The E3 ubiquitin-protein ligase activity of the complex is dependent on the neddylation of the cullin subunit and is inhibited by the association of the deneddylated cullin subunit with TIP120A/CAND1 (By similarity). The functional specificity of the BCR complex depends on the BTB domain-containing protein as the substrate recognition component (By similarity). BCR(KLHL42) is involved in ubiquitination of KATNA1 (By similarity). BCR(SPOP) is involved in ubiquitination of BMI1/PCGF4, BRMS1, MACROH2A1 and DAXX, GLI2 and GLI3 (By similarity). Can also form a cullin-RING-based BCR (BTB-CUL3-RBX1) E3 ubiquitin-protein ligase complex containing homodimeric SPOPL or the heterodimer formed by SPOP and SPOPL; these complexes have lower ubiquitin ligase activity (By similarity). BCR(KLHL9-KLHL13) controls the dynamic behavior of AURKB on mitotic chromosomes and thereby coordinates faithful mitotic progression and completion of cytokinesis (By similarity). BCR(KLHL12) is involved in ER-Golgi transport by regulating the size of COPII coats, thereby playing a key role in collagen export, which is required for embryonic stem (ES) cells division: BCR(KLHL12) acts by mediating monoubiquitination of SEC31 (SEC31A or SEC31B) (PubMed:22358839). BCR(KLHL3) acts as a regulator of ion transport in the distal nephron; by mediating ubiquitination of WNK4 (By similarity). The BCR(KLHL20) E3 ubiquitin ligase complex is involved in interferon response and anterograde Golgi to endosome transport: it mediates both ubiquitination leading to degradation and 'Lys-33'-linked ubiquitination (By similarity). The BCR(KLHL21) E3 ubiquitin ligase complex regulates localization of the chromosomal passenger complex (CPC) from chromosomes to the spindle midzone in anaphase and mediates the ubiquitination of AURKB (By similarity). The BCR(KLHL22) ubiquitin ligase complex mediates monoubiquitination of PLK1, leading to PLK1 dissociation from phosphoreceptor proteins and subsequent removal from kinetochores, allowing silencing of the spindle assembly checkpoint (SAC) and chromosome segregation. The BCR(KLHL22) ubiquitin ligase complex is also responsible for the amino acid-stimulated 'Lys-48' polyubiquitination and proteasomal degradation of DEPDC5. Through the degradation of DEPDC5, releases the GATOR1 complex-mediated inhibition of the TORC1 pathway (By similarity). The BCR(KLHL25) ubiquitin ligase complex is involved in translational homeostasis by mediating ubiquitination and subsequent degradation of hypophosphorylated EIF4EBP1 (4E-BP1) (By similarity). The BCR(KLHL25) ubiquitin ligase complex is also involved in lipid synthesis by mediating ubiquitination and degradation of ACLY (PubMed:34491895). The BCR(KBTBD8) complex acts by mediating monoubiquitination of NOLC1 and TCOF1, leading to remodel the translational program of differentiating cells in favor of neural crest specification (By similarity). Involved in ubiquitination of cyclin E and of cyclin D1 (in vitro) thus involved in regulation of G1/S transition (By similarity). Involved in the ubiquitination of KEAP1, ENC1 and KLHL41 (By similarity). In concert with ATF2 and RBX1, promotes degradation of KAT5 thereby attenuating its ability to acetylate and activate ATM (By similarity). The BCR(KCTD17) E3 ubiquitin ligase complex mediates ubiquitination and degradation of TCHP, a down-regulator of cilium assembly, thereby inducing ciliogenesis (By similarity). The BCR(KLHL24) E3 ubiquitin ligase complex mediates ubiquitination of KRT14, controls KRT14 levels during keratinocytes differentiation, and is essential for skin integrity (By similarity). The BCR(KLHL18) E3 ubiquitin ligase complex mediates the ubiquitination of AURKA leading to its activation at the centrosome which is required for initiating mitotic entry (By similarity). The BCR(KEAP1) E3 ubiquitin ligase complex acts as a key sensor of oxidative and electrophilic stress by mediating ubiquitination and degradation of NFE2L2/NRF2, a transcription factor regulating expression of many cytoprotective genes (PubMed:12193649, PubMed:14764894, PubMed:15282312). As part of the CUL3(KBTBD6/7) E3 ubiquitin ligase complex functions mediates 'Lys-48' ubiquitination and proteasomal degradation of TIAM1. By controlling the ubiquitination of that RAC1 guanine exchange factors (GEF), regulates RAC1 signal transduction and downstream biological processes including the organization of the cytoskeleton, cell migration and cell proliferation (By similarity). The BCR(KBTBD4) E3 ubiquitin ligase complex targets CoREST corepressor complex components RCOR1, KDM1A/LSD1 and HDAC2 for proteasomal degradation with RCOR1 likely to be the primary target while degradation of KDM1A and HDAC2 is likely due to their association with RCOR1 (By similarity). It also targets RCOR3, MIER2 and MIER3 for proteasomal degradation as well as associated proteins ZNF217 and RREB1 with degradation being dependent on the presence of an ELM2 domain in the target proteins (By similarity). The BCR(ARMC5) complex mediates premature transcription termination of transcripts that are unfavorably configured for transcriptional elongation by mediating ubiquitination of Pol II subunit POLR2A (By similarity). Required for 'Lys-63'-linked ubiquitination of large ribosomal subunit protein MRPL12 (By similarity).
  Evidence for the pathway: experimental (PMID:34491895)
Member: Cullin-4A, gene Cul4a, UniProt Q3TCH7
  Function: Core component of multiple cullin-RING-based E3 ubiquitin-protein ligase complexes which mediate the ubiquitination of target proteins. As a scaffold protein may contribute to catalysis through positioning of the substrate and the ubiquitin-conjugating enzyme. The E3 ubiquitin-protein ligase activity of the complex is dependent on the neddylation of the cullin subunit and is inhibited by the association of the deneddylated cullin subunit with TIP120A/CAND1. The functional specificity of the E3 ubiquitin-protein ligase complex depends on the variable substrate recognition component. DCX(DET1-COP1) directs ubiquitination of JUN. DCX(DDB2) directs ubiquitination of XPC. DCX(DDB2) ubiquitinates histones H3-H4 and is required for efficient histone deposition during replication-coupled (H3.1) and replication-independent (H3.3) nucleosome assembly, probably by facilitating the transfer of H3 from ASF1A/ASF1B to other chaperones involved in histone deposition. DCX(DTL) plays a role in PCNA-dependent polyubiquitination of CDT1 and MDM2-dependent ubiquitination of p53/TP53 in response to radiation-induced DNA damage and during DNA replication. DCX(DTL) directs autoubiquitination of DTL. In association with DDB1 and SKP2 probably is involved in ubiquitination of CDKN1B/p27kip. Is involved in ubiquitination of HOXA9. The DDB1-CUL4A-DTL E3 ligase complex regulates the circadian clock function by mediating the ubiquitination and degradation of CRY1. The DCX(ERCC8) complex (also named CSA complex) plays a role in transcription-coupled repair (TCR). A number of DCX complexes (containing either TRPC4AP or DCAF12 as substrate-recognition component) are part of the DesCEND (destruction via C-end degrons) pathway, which recognizes a C-degron located at the extreme C terminus of target proteins, leading to their ubiquitination and degradation. With CUL4B, contributes to ribosome biogenesis. The DCX(AMBRA1) complex is a master regulator of the transition from G1 to S cell phase by mediating ubiquitination of phosphorylated cyclin-D (CCND1, CCND2 and CCND3). The DCX(AMBRA1) complex also acts as a regulator of Cul5-RING (CRL5) E3 ubiquitin-protein ligase complexes by mediating ubiquitination and degradation of Elongin-C (ELOC) component of CRL5 complexes.
  Evidence for the pathway: by similarity
Member: Cullin-4B, gene Cul4b, UniProt A2A432
  Location: Cytoplasm. Nucleus
  Function: Core component of multiple cullin-RING-based E3 ubiquitin-protein ligase complexes which mediate the ubiquitination and subsequent proteasomal degradation of target proteins (PubMed:35197566). The functional specificity of the E3 ubiquitin-protein ligase complex depends on the variable substrate recognition subunit (PubMed:35197566). CUL4B may act within the complex as a scaffold protein, contributing to catalysis through positioning of the substrate and the ubiquitin-conjugating enzyme (PubMed:35197566). Plays a role as part of the E3 ubiquitin-protein ligase complex in polyubiquitination of CDT1, histone H2A, histone H3 and histone H4 in response to radiation-induced DNA damage (By similarity). Targeted to UV damaged chromatin by DDB2 and may be important for DNA repair and DNA replication (By similarity). A number of DCX complexes (containing either TRPC4AP or DCAF12 as substrate-recognition component) are part of the DesCEND (destruction via C-end degrons) pathway, which recognizes a C-degron located at the extreme C terminus of target proteins, leading to their ubiquitination and degradation (By similarity). The DCX(AMBRA1) complex is a master regulator of the transition from G1 to S cell phase by mediating ubiquitination of phosphorylated cyclin-D (CCND1, CCND2 and CCND3) (By similarity). The DCX(AMBRA1) complex also acts as a regulator of Cul5-RING (CRL5) E3 ubiquitin-protein ligase complexes by mediating ubiquitination and degradation of Elongin-C (ELOC) component of CRL5 complexes (By similarity). Required for ubiquitination of cyclin E (CCNE1 or CCNE2), and consequently, normal G1 cell cycle progression (By similarity). Component of the DCX(WDR77) complex, which mediates ubiquitination and degradation of Irgm1 in intestinal cells (PubMed:35197566). Regulates the mammalian target-of-rapamycin (mTOR) pathway involved in control of cell growth, size and metabolism (By similarity). Specific CUL4B regulation of the mTORC1-mediated pathway is dependent upon 26S proteasome function and requires interaction between CUL4B and MLST8 (By similarity). With CUL4A, contributes to ribosome biogenesis (By similarity).
  Evidence for the pathway: experimental (PMID:35197566)
Member: Cullin-5, gene Cul5, UniProt Q9D5V5
  Location: Nucleus
  Function: Core component of multiple cullin-5-RING E3 ubiquitin-protein ligase complexes (ECS complexes, also named CRL5 complexes), which mediate the ubiquitination and subsequent proteasomal degradation of target proteins (PubMed:17974915, PubMed:23806657, PubMed:24210661). Acts a scaffold protein that contributes to catalysis through positioning of the substrate and the ubiquitin-conjugating enzyme (By similarity). The functional specificity of the E3 ubiquitin-protein ligase complex depends on the variable SOCS box-containing substrate recognition component (By similarity). Acts as a key regulator of neuron positioning during cortex development: component of various SOCS-containing ECS complexes, such as the ECS(SOCS7) complex, that regulate reelin signaling by mediating ubiquitination and degradation of DAB1 (PubMed:17974915, PubMed:24210661). ECS(SOCS1) seems to direct ubiquitination of JAK2 (By similarity). The ECS(SOCS2) complex mediates the ubiquitination and subsequent proteasomal degradation of phosphorylated EPOR and GHR (By similarity). The ECS(SPSB3) complex catalyzes ubiquitination of nuclear CGAS (By similarity). ECS(KLHDC1) complex is part of the DesCEND (destruction via C-end degrons) pathway and mediates ubiquitination and degradation of truncated SELENOS selenoprotein produced by failed UGA/Sec decoding, which ends with a glycine (By similarity). The ECS(ASB9) complex mediates ubiquitination and degradation of CKB (By similarity). As part of some ECS complex, promotes 'Lys-11'-linked ubiquitination and degradation of BTRC (By similarity). As part of a multisubunit ECS complex, polyubiquitinates monoubiquitinated POLR2A. As part of the ECS(RAB40C) complex, mediates ANKRD28 ubiquitination and degradation, thereby regulating protein phosphatase 6 (PP6) complex activity and focal adhesion assembly during cell migration (By similarity). As part of the ECS(RAB40A) complex, mediates RHOU 'Lys-48'-linked ubiquitination and degradation, thus inhibiting focal adhesion disassembly during cell migration (By similarity). As part of the ECS(RAB40B) complex, mediates LIMA1/EPLIN and RAP2 ubiquitination, thereby regulating actin cytoskeleton dynamics and stress fiber formation during cell migration (By similarity). The ECS(ASB7) complex acts a negative regulator of H3K9me3 histone mark by mediating ubiquitination and degradation of SUV39H1 (By similarity). As part of the ECS(LRRC58) complex, mediates CDO1 ubiquitination and degradation, regulating cysteine catabolism (By similarity). May form a cell surface vasopressin receptor (By similarity).
  Evidence for the pathway: experimental (PMID:17974915, PMID:23806657, PMID:24210661)
